Biosynthetic pathway of GA
Endogenous Diterpenes Derived from ent-Kaurene, a Common Gibberellin Precursor, Regulate Protonema Differentiation of the Moss Physcomitrella patens. Ken-ichiro Hayashi, et al. Plant Physiol. 2010 Jul;153(3):1085-1097. PMC2899919, F1

The biosynthetic pathway of GA. The enzyme names are shown in boldface below or to the right of each arrow. AMO-1618 is an angiosperm inhibitor of CPS. Uniconazole, a GA biosynthesis inhibitor, blocks ent-kaurene oxidase activity. GA1 and GA4 are the bioactive GAs, and GA8 and GA34 are their inactive catabolites, respectively. KAO, ent-Kaurenoic acid oxidase.

Automatic matches of the figure's words to Homo sapiens gene names (unchecked): GNAS, GNAI1, PMP22, GNA11, GNAI3, GNAL, GNA15, GNAT2, GNAQ, GNA14, GNAT3, GNAZ, GNAT1, GNAO1, GNAI2
